EC 4.6.1.1: adenylate cyclase (BRENDA) (part 4 of 25)
Reaction: ATP = 3',5'-cyclic AMP + diphosphate

Natural substrates and products (continued):
- ATP -> 3',5'-cyclic-AMP + diphosphate; Bacillus anthracis, Escherichia coli, Mus musculus, Homo sapiens, Rattus norvegicus, Bordetella bronchiseptica, Bordetella pertussis, Arthrospira platensis, Cricetulus griseus, Corynebacterium glutamicum, Mycobacterium tuberculosis, Mycobacterium tuberculosis BCG 1721, Rhinella arenarum [Spangler 2008, Linder 2008, Zachariou 2008, Krishnan 2008, Koukoulitsa 2008, Wann 2009, Baragli 2008, Thangavel 2009, Vatner 2009, Costa 2009, Buboltz 2008, Jiang 2008, Guo 2008, Gao 2008a, Sakihama 2008, Schlicker 2008, Kim 2008, Moore 2008, Brown 2009, Vonk 2008, Lomovatskaya 2008, Clark 2008, Ristori 2008, Sanchez 2009, Ryzhov 2009]
- ATP -> 3',5'-cyclic-AMP + diphosphate; further papers [Rhim 2008, Marquez 2008, von Hayn 2010, Strait 2010, Cha 2010, Liou 2009, Guo 2009, Sotomayor Perez 2010, Suryanarayana 2009, Werthmann 2009, O'Brien 2011]
- ATP -> 3',5'-cyclic-AMP + diphosphate (AC1 is a major adenylyl cyclase isoform controlling cyclic AMP synthesis in the mouse retina, dopamine receptor D4R activation tonically regulates the expression of AC1 in photoreceptors); Mus musculus, Mus musculus C57/BL6J [Jackson 2009]
- ATP -> 3',5'-cyclic-AMP + diphosphate (Ca2+-dependent adenylyl cyclases play a specific role in recovery from adaptive presynaptic silencing, involvement of the cAMP pathway in the basal balance between silenced and active synapses, as well as the recovery of baseline function after depolarization-induced presynaptic silencing, e.g. by glutamate, although isozymes AC1 and AC8 are not crucial for the baseline balance between silent and active synapses, overview); Mus musculus [Moulder 2008]
- ATP -> 3',5'-cyclic-AMP + diphosphate (Ca2+-dependent adenylyl cyclases play a specific role in recovery from adaptive presynaptic silencing, involvement of the cAMP pathway in the basal balance between silenced and active synapses, as well as the recovery of baseline function after depolarization-induced presynaptic silencing, e.g. by glutamate, although isozymes AC1 and AC8 are not crucial for the baseline balance between silent and active synapses, overview. But AC8 plays a particularly important role in rapidly resetting the balance of active to silent synapses after adaptation to strong activity); Rattus norvegicus [Moulder 2008]
- ATP -> 3',5'-cyclic-AMP + diphosphate (Cyr1p is a key component of the cAMP/PKA-signaling pathway that controls diverse infection-related traits, including hyphal morphogenesis); Candida albicans [Xu 2008]
- ATP -> 3',5'-cyclic-AMP + diphosphate (SAC1 acts downstream of heterotrimeric G protein GSA3, parallel to a GSA1-GSA2-mediated signaling pathway); Sordaria macrospora [Kamerewerd 2008]
- ATP -> 3',5'-cyclic-AMP + diphosphate (activation of cardiac adenylyl cyclase isozyme ACVI expression increases the function of the failing ischemic heart in mice, overview); Mus musculus [Lai 2008]
- ATP -> 3',5'-cyclic-AMP + diphosphate (adenylate cyclase toxin CyaA is responsible for modifications of type 2 alveolar L2 cells from flat to round form in rats after infection, overview. CyaA causes similar morphological changes in various cultured cell lines: EBL, HEK293T, MC3T3-E1, NIH 3T3, and Vero cells are rounded by the toxin, whereas Caco-2, Eph4, and MDCK cells are not. CyaA may also affect tissue cells such as respiratory epithelial cells and may be involved in the pathogenesis of the bacterial infection); Bordetella pertussis [Ohnishi 2008]
- ATP -> 3',5'-cyclic-AMP + diphosphate (adenylate cyclase-activating polypeptide type 1 receptor, PAC1-R, is involved in cAMP signalling in the pituitary gland); Rattus norvegicus [Davis-Taber 2008]
- ATP -> 3',5'-cyclic-AMP + diphosphate (brains from suicide subjects show abnormalities in the cAMP signaling cascade compared to healthy subjects); Homo sapiens [Donati 2008]
- ATP -> 3',5'-cyclic-AMP + diphosphate (cAMP signaling pathway mediates the activation of exocytosis in sporozoites, overview); Plasmodium falciparum, Plasmodium berghei, Plasmodium yoelii [Ono 2008]
- ATP -> 3',5'-cyclic-AMP + diphosphate (capacitative Ca2+ entry via plasma membrane pore-forming component Orai1, i.e. Ca2+ release-activated Ca2+ modulator 1 or CRACM1, and stromal interacting molecule 1, STIM1, regulates adenylyl cyclase type 8, other modes of Ca2+ entry, including those activated by arachidonate and the ionophore ionomycin, are ineffective, detailed overview); Mus musculus, Rattus norvegicus [Martin 2009]
- ATP -> 3',5'-cyclic-AMP + diphosphate (cortical adenylyl cyclase 1 and activity-dependent postsynaptic AC1-cAMP signaling are required for thalamocortical synapse functional maturation and the development of normal barrel cortex cytoarchitecture, the formation of the gross morphological features of barrels is independent of postsynaptic AC1 in the layer IV barrel cortex. Regulation mechanism, overview); Mus musculus [Iwasato 2008]
- ATP -> 3',5'-cyclic-AMP + diphosphate (cyclic AMP signaling plays a central role in regulating activity at a number of synapses in the brain, Galpha(i2) inhibition of adenylate cyclase regulates presynaptic activity and unmasks cGMP-dependent long-term depression at Schaffer collateral-CA1 hippocampal synapses, detailed overview); Mus musculus [Bailey 2008]
- ATP -> 3',5'-cyclic-AMP + diphosphate (enzyme regulation in cAMP signalling, overview); Mus musculus, Mus musculus C57BL/6 [Bosier 2009]
- ATP -> 3',5'-cyclic-AMP + diphosphate (interaction of mu-opioid receptors with G proteins and adenylyl cyclase in lumbar segments of the spinal cord, regulation, overview); Rattus norvegicus [Mostany 2008]
- ATP -> 3',5'-cyclic-AMP + diphosphate (interaction with and invasion of mammalian target cells, such as monocytes and neutrophils, that express the CD11b/CD18, CR3, receptor, is facilitated by acylation of CyaA. CyaA forms small, transient, ionpermeable channels in target membranes. CyaA-induced haemolysis requires higher toxin concentrations and occurs more slowly than intoxication); Bordetella pertussis [Cheung 2009]
- ATP -> 3',5'-cyclic-AMP + diphosphate (isozyme AC7 is a key regulator for integration of the S1P/G13 effect on cAMP in RAW 264.7 cells, overview); Homo sapiens [Jiang 2008]
- ATP -> 3',5'-cyclic-AMP + diphosphate (isozyme AC8 is required for the hippocampus-dependent working/episodic-like memory, overview); Mus musculus, Mus musculus C57BL/6 [Zhang 2008]
- ATP -> 3',5'-cyclic-AMP + diphosphate (most of the effects of cAMP are mediated by its receptor protein kinase A, PKA, cAMP serves as a second messenger and activates the phosphorylation enzyme PKA. The enzyme is part of the adenylyl cyclase-cyclicAMP signaling system, which is implicated in synaptic and structural plasticity and utilized by a number of neurotransmitter receptors, including serotonergic and adrenergic, to mediate their physiological functions, detailed overview. Cross-talk between the AC-cAMP and other signaling systems); Homo sapiens [Dwivedi 2008]
- ATP -> 3',5'-cyclic-AMP + diphosphate (regulation of epithelial Na+ transport by soluble adenylyl cyclase in kidney collecting duct cells, overview); Rattus norvegicus [Hallows 2009]
- ATP -> 3',5'-cyclic-AMP + diphosphate (regulation of isozymes in the plasma membrane, overview); Oryctolagus cuniculus [Younes 2008]
- ATP -> 3',5'-cyclic-AMP + diphosphate (roles of G protein regulation of adenylyl cyclases in the brain, olfactory bulb, and heart, overview. Roles for cAMP in a vast number of biological systems, including but not limited to oogenesis, embryogenesis, larval development, hormone secretion, glycogen breakdown, smooth muscle relaxation, cardiac contraction, olfaction, and learning and memory. Physiological roles for individual adenylyl cyclase Isozymes, overview); Mammalia, Mus musculus [Sadana 2009]
- ATP -> 3',5'-cyclic-AMP + diphosphate (roles of calcium-stimulated adenylyl cyclase and calmodulin-dependent protein kinase IV in the upregulation of fragile X mental retardation protein, FMRP, by group I metabotropic glutamate receptors, mGluRs, in anterior cingulate cortex neurons probably through cAMP response element-binding protein activation, calcium is critical for the regulation of FMRP by group I mGluRs, overview. Isozyme AC1 may contribute to the activation of CREB caused by stimulating group I mGluRs, overview); Mus musculus [Wang 2008]
- ATP -> 3',5'-cyclic-AMP + diphosphate (roles of calcium-stimulated adenylyl cyclase and calmodulin-dependent protein kinase IV in the upregulation of fragile X mental retardation protein, FMRP, by group I metabotropic glutamate receptors, mGluRs, in anterior cingulate cortex neurons probably through cAMP response element-binding protein activation, calcium is critical for the regulation of FMRP by group I mGluRs, overview. Isozyme AC8 may contribute to the activation of CREB caused by stimulating group I mGluRs, overview); Mus musculus [Wang 2008]
- ATP -> 3',5'-cyclic-AMP + diphosphate (soluble isozymes sAC play a unique function in male germ cells, overview); Rattus norvegicus [Farrell 2008b]
- ATP -> 3',5'-cyclic-AMP + diphosphate (the adenylate cyclase toxin CyaA, released by Bordetella pertussis, is an essential virulence factor for colonization of the host. This toxin inhibits migration and activation of phagocytes, thereby preventing bacterial killing, and it also interferes with the initiation of adaptive immunity by misdirecting dendritic cell differentiation to a suppressive rather than stimulatory phenotype, CyaA directly affects adaptive responses by catalyzing cAMP production in human peripheral blood lymphocytes, overview); Bordetella pertussis [Paccani 2008]
- ATP -> 3',5'-cyclic-AMP + diphosphate (the adenylyl cyclase signaling cascade is involved in nicotine dependence and withdrawal, but also mediates numerous other neurotransmitter responses, effects of nicotine on adenylate cyclase enzyme activity: adolescent nicotine exposure elicits persistent suppression of basal adenylate cyclase activity and eventual compromise of responses to beta-adrenergic receptor stimulation, with effects emerging in late adulthood, overview); Rattus norvegicus [Slotkin 2008]
- ATP -> 3',5'-cyclic-AMP + diphosphate (the cardiac-specific isozyme AC5 plays an important role in regualting heart rate during parabolic flights, overview); Mus musculus, Mus musculus C57BL/6 [Okumura 2008]
- ATP -> 3',5'-cyclic-AMP + diphosphate (the enzyme acts as a photoreceptor for step-up photophobic response); Euglena gracilis [Lomovatskaya 2008]
- ATP -> 3',5'-cyclic-AMP + diphosphate (the enzyme is a key component of the adenylate cyclase signaling system, mechanism and regulation, overview); Solanum tuberosum, Nicotiana tabacum, Medicago sativa, Bryum argenteum [Lomovatskaya 2008]
- ATP -> 3',5'-cyclic-AMP + diphosphate (the enzyme is associated to the bone mineral density and ADCY10 polymorphisms are involved in low spinal bone mineral density in hypercalciuric patients, overview); Homo sapiens [Ichikawa 2009]
- ATP -> 3',5'-cyclic-AMP + diphosphate (the enzyme is involved in beta1-AR signaling system that modulates intracellular Ca2+ in the heart. The enzyme is involved in mediation of the antiarrhymthmic effect of electro-acupuncture in the heart, overview); Rattus norvegicus [Gao 2008b]
- ATP -> 3',5'-cyclic-AMP + diphosphate (the enzyme is involved in cAMP signaling and cAMP/PKA-mediated growth inhibition; product: cAMP activates protein kinase A); Homo sapiens [Kloster 2008]
- ATP -> 3',5'-cyclic-AMP + diphosphate (the enzyme is involved in regulation of presynaptic terminal excitability); Drosophila melanogaster [Ueda 2008]
- ATP -> 3',5'-cyclic-AMP + diphosphate (the enzyme is one of the signal transducing systems implicated in the regulation of the cardiovascular system and plays a role in signaling in vascular smooth muscle cells, which is decreased by oxidative stress, induced by high glucose, along with the expression of Gialpha proteins, overview); Rattus norvegicus [Li 2008]
- ATP -> 3',5'-cyclic-AMP + diphosphate (the enzyme modulates the cardiovascular response of posterior hypothalamic adenosine A2A receptor stimulation, adenylate cyclase, but not guanylate cyclase, mediates the depressor and bradycardiac actions of adenosine A2A receptors, overview); Rattus norvegicus [Lee 2009]
- ATP -> 3',5'-cyclic-AMP + diphosphate (the enzyme, via cAMP, participates in the sugar-taste signaling pathway at the low concentration range, the long form of AC78C product is essential for the normal sugar response in adult flies, overview); Drosophila melanogaster [Ueno 2008]
- ATP -> 3',5'-cyclic-AMP + diphosphate (the reaction is part of the cAMP signaling pathways, overview); Homo sapiens [Tovey 2008]
- ATP -> 3',5'-cyclic-AMP + diphosphate (the reaction is part of the cAMP signaling pathways, overview; product: the intimate association between IP3R2 receptor and isozyme AC6 allows cAMP to pass directly from adenylate cyclase to IP3R in a manner analogous to substrate channeling in enzyme complexes, overview); Homo sapiens [Tovey 2008]
- ATP -> 3',5'-cyclic-AMP + diphosphate (the secreted adenylate cyclase toxin is a key virulence factor of pathogenic Bordetellae, it penetrates murine host myeloid phagocytes expressing the alphaMbeta2, e.g. J774A.1 cells, RAW 264.7 cells, or bone marrow-derived macrophage-like cells, integrin and paralyzes their bactericidal capacities by uncontrolled conversion of ATP into a key signaling molecule cAMP. cAMP signaling of CyaA causes transient and selective inactivation of RhoA in mouse macrophages in the absence of detectable activation of Rac1, Rac2, or RhoG, modeling of CyaA-mediated subversion of phagocyte functions, overview); Bordetella sp. [Kamanova 2008]
- ATP -> 3',5'-cyclic-AMP + diphosphate (the soluble adenylyl cyclase is the main producer of glucose-induced cAMP in INS-1E insulinoma cells, while the transmembrane adenylyl cyclase does not play a role, overview); Rattus norvegicus [Ramos 2008]
- ATP -> 3',5'-cyclic-AMP + diphosphate (type 1 adenylyl cyclase is essential for maintenance of remote contextual fear memory); Mus musculus [Shan 2008]
- MgATP2- -> ?; Spodoptera frugiperda [Kawabe 1996]
- MgATP2- -> ? (at pH 7.5); Cavia porcellus [Drummond 1974]
- MnATP2- -> ?; Paramecium tetraurelia, Spodoptera frugiperda [Schultz 1983, Kawabe 1996]

References:
[Schultz 1983] Schultz, J.E.; Klumpp, S. Adenylate cyclase in cilia from Paramecium (1983), FEBS Lett., 154, 347-350.
[Drummond 1974] Drummond, G.I.; Severson, D.L. Preparation and characterization of adenylate cyclase from heart and skeletal muscle (1974), Methods Enzymol., 38C, 143-149.
[Kawabe 1996] Kawabe, J.I.; Toya, Y.; Schencke, C.; Oka, N.; Ebina, T.; Ishikawa, Y. Soluble adenylyl cyclase from Spodoptera frugiperda (Sf9) cells. Purification and biochemical characterization (1996), J. Biol. Chem., 271, 20132-20137.
[Li 2008] Li, Y.; Descorbeth, M.; Anand-Srivastava, M.B. Role of oxidative stress in high glucose-induced decreased expression of Gialpha proteins and adenylyl cyclase signaling in vascular smooth muscle cells (2008), Am. J. Physiol. Heart Circ. Physiol., 294, H2845-H2854.
[Spangler 2008] Spangler, C.M.; Spangler, C.; Goettle, M.; Shen, Y.; Tang, W.J.; Seifert, R.; Schaeferling, M. A fluorimetric assay for real-time monitoring of adenylyl cyclase activity based on terbium norfloxacin (2008), Anal. Biochem., 381, 86-93.
[Lee 2009] Lee, C.B.; Koh, H.C. Modification of the cardiovascular response of posterior hypothalamic adenosine A(2A) receptor stimulation by adenylate cyclase and KATP channel blockade in anesthetized rats (2009), Auton. Neurosci., 146, 70-75.
[Linder 2008] Linder, J.U. Structure-function relationships in Escherichia coli adenylate cyclase (2008), Biochem. J., 415, 449-454.
[Bosier 2009] Bosier, B.; Hermans, E.; Lambert, D.M. Concomitant activation of adenylyl cyclase suppresses the opposite influences of CB(1) cannabinoid receptor agonists on tyrosine hydroxylase expression (2009), Biochem. Pharmacol., 77, 216-227.
[Zachariou 2008] Zachariou, V.; Liu, R.; LaPlant, Q.; Xiao, G.; Renthal, W.; Chan, G.C.; Storm, D.R.; Aghajanian, G.; Nestler, E.J. Distinct roles of adenylyl cyclases 1 and 8 in opiate dependence: behavioral, electrophysiological, and molecular studies (2008), Biol. Psychiatry, 63, 1013-1021.
[Krishnan 2008] Krishnan, V.; Graham, A.; Mazei-Robison, M.S.; Lagace, D.C.; Kim, K.S.; Birnbaum, S.; Eisch, A.J.; Han, P.L.; Storm, D.R.; Zachariou, V.; Nestler, E.J. Calcium-sensitive adenylyl cyclases in depression and anxiety: behavioral and biochemical consequences of isoform targeting (2008), Biol. Psychiatry, 64, 336-343.
[Koukoulitsa 2008] Koukoulitsa, C.; Zervou, M.; Demetzos, C.; Mavromoustakos, T. Comparative docking studies of labdane-type diterpenes with forskolin at the active site of adenylyl cyclase (2008), Bioorg. Med. Chem., 16, 8237-8243.
[Slotkin 2008] Slotkin, T.A.; Ryde, I.T.; Mackillop, E.A.; Bodwell, B.E.; Seidler, F.J. Adolescent nicotine administration changes the responses to nicotine given subsequently in adulthood: adenylyl cyclase cell signaling in brain regions during nicotine administration and withdrawal, and lasting effects (2008), Brain Res. Bull., 76, 522-530.
[Wann 2009] Wann, B.P.; DAnjou, B.; Bah, T.M.; Webster, H.H.; Godbout, R.; Rousseau, G. Effect of olfactory bulbectomy on adenylyl cyclase activity in the limbic system (2009), Brain Res. Bull., 79, 32-36.
[Ichikawa 2009] Ichikawa, S.; Koller, D.L.; Curry, L.R.; Lai, D.; Xuei, X.; Edenberg, H.J.; Hui, S.L.; Peacock, M.; Foroud, T.; Econs, M.J. Association of adenylate cyclase 10 (ADCY10) polymorphisms and bone mineral density in healthy adults (2009), Calcif. Tissue Int., 84, 97-102.
[Xu 2008] Xu, X.L.; Lee, R.T.; Fang, H.M.; Wang, Y.M.; Li, R.; Zou, H.; Zhu, Y.; Wang, Y. Bacterial peptidoglycan triggers Candida albicans hyphal growth by directly activating the adenylyl cyclase Cyr1p (2008), Cell Host Microbe, 4, 28-39.
[Kloster 2008] Kloster, M.M.; Hafte, T.T.; Moltzau, L.R.; Naderi, E.H.; Dahle, M.K.; Skalhegg, B.S.; Gaudernack, G.; Levy, F.O.; Naderi, S.; Blomhoff, H.K. EBV infection renders B cells resistant to growth inhibition via adenylyl cyclase (2008), Cell. Signal., 20, 1169-1178.
[Baragli 2008] Baragli, A.; Grieco, M.L.; Trieu, P.; Villeneuve, L.R.; Hebert, T.E. Heterodimers of adenylyl cyclases 2 and 5 show enhanced functional responses in the presence of Galpha s (2008), Cell. Signal., 20, 480-492.
[Thangavel 2009] Thangavel, M.; Liu, X.; Sun, S.Q.; Kaminsky, J.; Ostrom, R.S. The C1 and C2 domains target human type 6 adenylyl cyclase to lipid rafts and caveolae (2009), Cell. Signal., 21, 301-308.
[Vatner 2009] Vatner, S.F.; Yan, L.; Ishikawa, Y.; Vatner, D.E.; Sadoshima, J. Adenylyl cyclase type 5 disruption prolongs longevity and protects the heart against stress (2009), Circ. J., 73, 195-200.
[Ueno 2008] Ueno, K.; Kidokoro, Y. Adenylyl cyclase encoded by AC78C participates in sugar perception in Drosophila melanogaster (2008), Eur. J. Neurosci., 28, 1956-1966.
[Ohnishi 2008] Ohnishi, H.; Miyake, M.; Kamitani, S.; Horiguchi, Y. The morphological changes in cultured cells caused by Bordetella pertussis adenylate cyclase toxin (2008), FEMS Microbiol. Lett., 279, 174-179.
[Kamerewerd 2008] Kamerewerd, J.; Jansson, M.; Nowrousian, M.; Poeggeler, S.; Kueck, U. Three alpha-subunits of heterotrimeric G proteins and an adenylyl cyclase have distinct roles in fruiting body development in the homothallic fungus Sordaria macrospora (2008), Genetics, 180, 191-206.
[Costa 2009] Costa, L.; Santangelo, F.; Li Volsi, G.; Ciranna, L. Modulation of AMPA receptor-mediated ion current by pituitary adenylate cyclase-activating polypeptide (PACAP) in CA1 pyramidal neurons from rat hippocampus (2009), Hippocampus, 19, 99-109.
[Paccani 2008] Paccani, S.R.; Dal Molin, F.; Benagiano, M.; Ladant, D.; DElios, M.M.; Montecucco, C.; Baldari, C.T. Suppression of T-lymphocyte activation and chemotaxis by the adenylate cyclase toxin of Bordetella pertussis (2008), Infect. Immun., 76, 2822-2832.
[Lai 2008] Lai, N.C.; Tang, T.; Gao, M.H.; Saito, M.; Takahashi, T.; Roth, D.M.; Hammond, H.K. Activation of cardiac adenylyl cyclase expression increases function of the failing ischemic heart in mice (2008), J. Am. Coll. Cardiol., 51, 1490-1497.
[Okumura 2008] Okumura, S.; Tsunematsu, T.; Bai, Y.; Jiao, Q.; Ono, S.; Suzuki, S.; Kurotani, R.; Sato, M.; Minamisawa, S.; Umemura, S.; Ishikawa, Y. Type 5 adenylyl cyclase plays a major role in stabilizing heart rate in response to microgravity induced by parabolic flight (2008), J. Appl. Physiol., 105, 173-179.
[Buboltz 2008] Buboltz, A.M.; Nicholson, T.L.; Parette, M.R.; Hester, S.E.; Parkhill, J.; Harvill, E.T. Replacement of adenylate cyclase toxin in a lineage of Bordetella bronchiseptica (2008), J. Bacteriol., 190, 5502-5511.
[Younes 2008] Younes, A.; Lyashkov, A.E.; Graham, D.; Sheydina, A.; Volkova, M.V.; Mitsak, M.; Vinogradova, T.M.; Lukyanenko, Y.O.; Li, Y.; Ruknudin, A.M.; Boheler, K.R.; van Eyk, J.; Lakatta, E.G. Ca2+-stimulated basal adenylyl cyclase activity localization in membrane lipid microdomains of cardiac sinoatrial nodal pacemaker cells (2008), J. Biol. Chem., 283, 14461-14468.
[Jiang 2008] Jiang, L.I.; Collins, J.; Davis, R.; Fraser, I.D.; Sternweis, P.C. Regulation of cAMP responses by the G12/13 pathway converges on adenylyl cyclase VII (2008), J. Biol. Chem., 283, 23429-23439.
[Guo 2008] Guo, Q.; Jureller, J.E.; Warren, J.T.; Solomaha, E.; Florian, J.; Tang, W.J. Protein-protein docking and analysis reveal that two homologous bacterial adenylyl cyclase toxins interact with calmodulin differently (2008), J. Biol. Chem., 283, 23836-23845.
[Gao 2008a] Gao, M.H.; Tang, T.; Guo, T.; Miyanohara, A.; Yajima, T.; Pestonjamasp, K.; Feramisco, J.R.; Hammond, H.K. Adenylyl cyclase type VI increases Akt activity and phospholamban phosphorylation in cardiac myocytes (2008), J. Biol. Chem., 283, 33527-33535.
[Hallows 2009] Hallows, K.R.; Wang, H.; Edinger, R.S.; Butterworth, M.B.; Oyster, N.M.; Li, H.; Buck, J.; Levin, L.R.; Johnson, J.P.; Pastor-Soler, N.M. Regulation of epithelial Na+ transport by soluble adenylyl cyclase in kidney collecting duct cells (2009), J. Biol. Chem., 284, 5774-5783.
[Sakihama 2008] Sakihama, T.; Masuda, K.; Sato, T.; Doi, T.; Kodama, T.; Hamakubo, T. Functional reconstitution of G-protein-coupled receptor-mediated adenylyl cyclase activation by a baculoviral co-display system (2008), J. Biotechnol., 135, 28-33.
[Tovey 2008] Tovey, S.C.; Dedos, S.G.; Taylor, E.J.; Church, J.E.; Taylor, C.W. Selective coupling of type 6 adenylyl cyclase with type 2 IP3 receptors mediates direct sensitization of IP3 receptors by cAMP (2008), J. Cell Biol., 183, 297-311.
[Ramos 2008] Ramos, L.S.; Zippin, J.H.; Kamenetsky, M.; Buck, J.; Levin, L.R. Glucose and GLP-1 stimulate cAMP production via distinct adenylyl cyclases in INS-1E insulinoma cells (2008), J. Gen. Physiol., 132, 329-338.
[Kamanova 2008] Kamanova, J.; Kofronova, O.; Masin, J.; Genth, H.; Vojtova, J.; Linhartova, I.; Benada, O.; Just, I.; Sebo, P. Adenylate cyclase toxin subverts phagocyte function by RhoA inhibition and unproductive ruffling (2008), J. Immunol., 181, 5587-5597.
[Schlicker 2008] Schlicker, C.; Rauch, A.; Hess, K.C.; Kachholz, B.; Levin, L.R.; Buck, J.; Steegborn, C. Structure-based development of novel adenylyl cyclase inhibitors (2008), J. Med. Chem., 51, 4456-4464.
[Kim 2008] Kim, K.S.; Lee, K.W.; Baek, I.S.; Lim, C.M.; Krishnan, V.; Lee, J.K.; Nestler, E.J.; Han, P.L. Adenylyl cyclase-5 activity in the nucleus accumbens regulates anxiety-related behavior (2008), J. Neurochem., 107, 105-115.
[Jackson 2009] Jackson, C.R.; Chaurasia, S.S.; Zhou, H.; Haque, R.; Storm, D.R.; Michael Iuvone, P. Essential roles of dopamine D4 receptors and the type 1 adenylyl cyclase in photic control of cyclic AMP in photoreceptor cells (2009), J. Neurochem., 109, 148-157.
[Ueda 2008] Ueda, A.; Wu, C.F. Role of rut adenylyl cyclase in the ensemble regulation of presynaptic terminal excitability: reduced synaptic strength and precision in a Drosophila memory mutant (2008), J. Neurogenet., 23, 185-199.
[Shan 2008] Shan, Q.; Chan, G.C.; Storm, D.R. Type 1 adenylyl cyclase is essential for maintenance of remote contextual fear memory (2008), J. Neurosci., 28, 12864-12867.
[Donati 2008] Donati, R.J.; Dwivedi, Y.; Roberts, R.C.; Conley, R.R.; Pandey, G.N.; Rasenick, M.M. Postmortem brain tissue of depressed suicides reveals increased Gs alpha localization in lipid raft domains where it is less likely to activate adenylyl cyclase (2008), J. Neurosci., 28, 3042-3050.
[Moore 2008] Moore, S.W.; Lai Wing Sun, K.; Xie, F.; Barker, P.A.; Conti, M.; Kennedy, T.E. Soluble adenylyl cyclase is not required for axon guidance to netrin-1 (2008), J. Neurosci., 28, 3920-3924.
[Wang 2008] Wang, H.; Wu, L.J.; Zhang, F.; Zhuo, M. Roles of calcium-stimulated adenylyl cyclase and calmodulin-dependent protein kinase IV in the regulation of FMRP by group I metabotropic glutamate receptors (2008), J. Neurosci., 28, 4385-4397.
[Zhang 2008] Zhang, M.; Moon, C.; Chan, G.C.; Yang, L.; Zheng, F.; Conti, A.C.; Muglia, L.; Muglia, L.J.; Storm, D.R.; Wang, H. Ca-stimulated type 8 adenylyl cyclase is required for rapid acquisition of novel spatial information and for working/episodic-like memory (2008), J. Neurosci., 28, 4736-4744.
[Moulder 2008] Moulder, K.L.; Jiang, X.; Chang, C.; Taylor, A.A.; Benz, A.M.; Conti, A.C.; Muglia, L.J.; Mennerick, S. A specific role for Ca2+-dependent adenylyl cyclases in recovery from adaptive presynaptic silencing (2008), J. Neurosci., 28, 5159-5168.
[Iwasato 2008] Iwasato, T.; Inan, M.; Kanki, H.; Erzurumlu, R.S.; Itohara, S.; Crair, M.C. Cortical adenylyl cyclase 1 is required for thalamocortical synapse maturation and aspects of layer IV barrel development (2008), J. Neurosci., 28, 5931-5943.
[Brown 2009] Brown, J.T.; Kant, A.; Mailman, R.B. Rapid, semi-automated, and inexpensive radioimmunoassay of cAMP: Application in GPCR-mediated adenylate cyclase assays (2009), J. Neurosci. Methods, 177, 261-266.
[Davis-Taber 2008] Davis-Taber, R.; Baker, S.; Lehto, S.G.; Zhong, C.; Surowy, C.S.; Faltynek, C.R.; Scott, V.E.; Honore, P. Central pituitary adenylate cyclase 1 receptors modulate nociceptive behaviors in both inflammatory and neuropathic pain states (2008), J. Pain, 9, 449-456.
[Vonk 2008] Vonk, A.; Reinart, R.; Rinken, A. Modulation of adenylyl cyclase activity in rat striatal homogenate by dopaminergic receptors (2008), J. Pharmacol. Sci., 108, 63-70.
[Gao 2008b] Gao, J.; Zhang, L.; Wang, Y.; Lu, B.; Cui, H.; Fu, W.; Wang, H.; Yu, Y.; Yu, X. Antiarrhythmic effect of acupuncture pretreatment in rats subjected to simulative global ischemia and reperfusion - involvement of adenylate cyclase, protein kinase a, and L-type ca(2+) channel (2008), J. Physiol. Sci., 58, 389-396.
[Lomovatskaya 2008] Lomovatskaya, L.A.; Romanenko, A.S.; Filinova, N.V. Plant adenylate cyclases (2008), J. Recept. Signal Transduct. Res., 28, 531-542.
[Bailey 2008] Bailey, C.P.; Nicholls, R.E.; Zhang, X.L.; Zhou, Z.Y.; Mueller, W.; Kandel, E.R.; Stanton, P.K. Galpha(i2) inhibition of adenylate cyclase regulates presynaptic activity and unmasks cGMP-dependent long-term depression at Schaffer collateral-CA1 hippocampal synapses (2008), Learn. Mem., 15, 261-270.
[Cheung 2009] Cheung, G.Y.; Kelly, S.M.; Jess, T.J.; Prior, S.; Price, N.C.; Parton, R.; Coote, J.G. Functional and structural studies on different forms of the adenylate cyclase toxin of Bordetella pertussis (2009), Microb. Pathog., 46, 36-42.
[Clark 2008] Clark, M.J.; Linderman, J.J.; Traynor, J.R. Endogenous regulators of G protein signaling differentially modulate full and partial mu-opioid agonists at adenylyl cyclase as predicted by a collision coupling model (2008), Mol. Pharmacol., 73, 1538-1548.
[Martin 2009] Martin, A.C.; Willoughby, D.; Ciruela, A.; Ayling, L.J.; Pagano, M.; Wachten, S.; Tengholm, A.; Cooper, D.M. Capacitative Ca2+ entry via Orai1 and STIM1 regulates adenylyl cyclase type 8 (2009), Mol. Pharmacol., 75, 830-842.
[Ristori 2008] Ristori, C.; Ferretti, M.E.; Pavan, B.; Cervellati, F.; Casini, G.; Catalani, E.; Dal Monte, M.; Biondi, C. Adenylyl cyclase/cAMP system involvement in the antiangiogenic effect of somatostatin in the retina. Results from transgenic mice (2008), Neurochem. Res., 33, 1247-1255.
[Sanchez 2009] Sanchez, G.; Colettis, N.; Vazquez, P.; Cervenansky, C.; Aguirre, A.; Quillfeldt, J.A.; Jerusalinsky, D.; Kornisiuk, E. Muscarinic inhibition of hippocampal and striatal adenylyl cyclase is mainly due to the M(4) receptor (2009), Neurochem. Res., 34, 1363-1371.
[Mostany 2008] Mostany, R.; Diaz, A.; Valdizan, E.M.; Rodriguez-Munoz, M.; Garzon, J.; Hurle, M.A. Supersensitivity to mu-opioid receptor-mediated inhibition of the adenylyl cyclase pathway involves pertussis toxin-resistant Galpha protein subunits (2008), Neuropharmacology, 54, 989-997.
[Dwivedi 2008] Dwivedi, Y.; Pandey, G.N. Adenylyl cyclase-cyclicAMP signaling in mood disorders: Role of the crucial phosphorylating enzyme protein kinase A (2008), Neuropsychiatr. Disease Treat., 4, 161-176.
[Sadana 2009] Sadana, R.; Dessauer, C.W. Physiological roles for G protein-regulated adenylyl cyclase isoforms: insights from knockout and overexpression studies (2009), Neurosignals, 17, 5-22.
[Farrell 2008b] Farrell, J.; Ramos, L.; Tresguerres, M.; Kamenetsky, M.; Levin, L.R.; Buck, J. Somatic soluble adenylyl cyclase isoforms are unaffected in Sacy tm1Lex/Sacy tm1Lex knockout mice (2008), PLoS ONE, 3, e3251.
[Ono 2008] Ono, T.; Cabrita-Santos, L.; Leitao, R.; Bettiol, E.; Purcell, L.A.; Diaz-Pulido, O.; Andrews, L.B.; Tadakuma, T.; Bhanot, P.; Mota, M.M.; Rodriguez, A. Adenylyl cyclase alpha and cAMP signaling mediate Plasmodium sporozoite apical regulated exocytosis and hepatocyte infection (2008), PLoS Pathog., 4, e1000008.
[Ryzhov 2009] Ryzhov, S.; Zaynagetdinov, R.; Goldstein, A.E.; Matafonov, A.; Biaggioni, I.; Feoktistov, I. Differential role of the carboxy-terminus of the A(2B) adenosine receptor in stimulation of adenylate cyclase, phospholipase Cbeta, and interleukin-8 (2009), Purinergic Signal., 5, 289-298.
[Rhim 2008] Rhim, J.H.; Jang, I.S.; Song, K.Y.; Ha, M.K.; Cho, S.C.; Yeo, E.J.; Park, S.C. Lysophosphatidic acid and adenylyl cyclase inhibitor increase proliferation of senescent human diploid fibroblasts by inhibiting adenosine monophosphate-activated protein kinase (2008), Rejuvenation Res., 11, 781-792.
[Marquez 2008] Marquez, B.; Suarez, S.S. Soluble adenylyl cyclase is required for activation of sperm but does not have a direct effect on hyperactivation (2008), Reprod. Fertil. Dev., 20, 247-252.
[von Hayn 2010] von Hayn, K.; Werthmann, R.C.; Nikolaev, V.O.; Hommers, L.G.; Lohse, M.J.; Buenemann, M. Gq-mediated Ca2+ signals inhibit adenylyl cyclases 5/6 in vascular smooth muscle cells (2010), Am. J. Physiol. Cell Physiol., 298, C324-C332.
[Strait 2010] Strait, K.A.; Stricklett, P.K.; Chapman, M.; Kohan, D.E. Characterization of vasopressin-responsive collecting duct adenylyl cyclases in the mouse (2010), Am. J. Physiol. Renal Physiol., 298, F859-F867.
[Cha 2010] Cha, P.H.; Park, S.Y.; Park, S.Y.; Moon, M.W.; Subhadra, B.; Oh, T.K.; Kim, E.; Kim, J.F.; Lee, J.K. Characterization of an adenylate cyclase gene (cyaB) deletion mutant of Corynebacterium glutamicum ATCC 13032 (2010), Appl. Microbiol. Biotechnol., 85, 1061-1068.
[Liou 2009] Liou, J.T.; Liu, F.C.; Mao, C.C.; Hsin, S.T.; Lui, P.W. Adenylate cyclase inhibition attenuates neuropathic pain but lacks pre-emptive effects in rats (2009), Can. J. Anesth., 56, 763-769.
[Guo 2009] Guo, Y.L.; Mayer, H.; Vollmer, W.; Dittrich, D.; Sander, P.; Schultz, A.; Schultz, J.E. Polyphosphates from Mycobacterium bovis--potent inhibitors of class III adenylate cyclases (2009), FEBS J., 276, 1094-1103.
[Sotomayor Perez 2010] Sotomayor Perez, A.C.; Karst, J.C.; Davi, M.; Guijarro, J.I.; Ladant, D.; Chenal, A. Characterization of the regions involved in the calcium-induced folding of the intrinsically disordered RTX motifs from the Bordetella pertussis adenylate cyclase toxin (2010), J. Mol. Biol., 397, 534-549.
[Suryanarayana 2009] Suryanarayana, S.; Goettle, M.; Huebner, M.; Gille, A.; Mou, T.C.; Sprang, S.R.; Richter, M.; Seifert, R. Differential inhibition of various adenylyl cyclase isoforms and soluble guanylyl cyclase by 2,3-O-(2,4,6-trinitrophenyl)-substituted nucleoside 5-triphosphates (2009), J. Pharmacol. Exp. Ther., 330, 687-695.
[Werthmann 2009] Werthmann, R.C.; von Hayn, K.; Nikolaev, V.O.; Lohse, M.J.; Buenemann, M. Real-time monitoring of cAMP levels in living endothelial cells: thrombin transiently inhibits adenylyl cyclase 6 (2009), J. Physiol., 587, 4091-4104.
[O'Brien 2011] O'Brien, E.D.; Krapf, D.; Cabada, M.O.; Visconti, P.E.; Arranz, S.E. Transmembrane adenylyl cyclase regulates amphibian sperm motility through protein kinase A activation (2011), Dev. Biol., 350, 80-88.